MNXR153228: Precorrin-3B C17-methyltransferase

Reaction: S-adenosyl-L-homocysteine + Cobalt-precorrin 4 = S-adenosyl-L-methionine + Cobalt-precorrin 3
Mass and charge balanced.
EC numbers: 2.1.1.131 (precorrin-3B C(17)-methyltransferase)

The same reaction in each source database:
- BiGG CPC3MT (Precorrin-3B C17-methyltransferase): S-Adenosyl-L-homocysteine + Cobalt-precorrin 4 = S-Adenosyl-L-methionine + Cobalt-precorrin 3
